Organism: Treponema denticola (strain ATCC 35405 / DSM 14222 / CIP 103919 / JCM 8153 / KCTC 15104)

Sub-pathway: S-adenosyl-L-methionine from L-methionine
Step 1 of 1: S-adenosylmethionine synthase, gene metK (TDE_2470), UniProt Q73JR4, EC 2.5.1.6
  L-methionine + ATP + H2O = S-adenosyl-L-methionine + phosphate + diphosphate [RHEA:21080]
  Cofactors: Mg(2+), K(+)
  Location: Cytoplasm
  Function: Catalyzes the formation of S-adenosylmethionine (AdoMet) from methionine and ATP. The overall synthetic reaction is composed of two sequential steps, AdoMet formation and the subsequent tripolyphosphate hydrolysis which occurs prior to release of AdoMet from the enzyme.
  Evidence for the pathway: by sequence model

Pathway: S-adenosyl-L-methionine biosynthesis (amino-acid biosynthesis) in Treponema denticola (strain ATCC 35405 / DSM 14222 / CIP 103919 / JCM 8153 / KCTC 15104).
